Subunit: PDK4
Organism: Homo sapiens

Complexes listed under this subunit:
PDK4 x2 [PDB; PDB:2e0a, PDB:2zdy, PDB:2zkj, PDB:7ebb, PDB:7ebg, PDB:2zdx, PDB:7eat, PDB:3d2r]